Reaction: ubiquinone-9 (MNXM1363635) + NH4(+) (MNXM729302) + H2O (WATER) = CO2 (MNXM13) + Rhodoquinone-9 (MNXM21579)
Not balanced or not checked.
Compounds:
- ubiquinone-9 (MNXM1363635; chebi:18160), C54H82O4, charge 0, SMILES COC1=C(OC)C(=O)C(C/C=C(\C)CC/C=C(\C)CC/C=C(\C)CC/C=C(\C)CC/C=C(\C)CC/C=C(\C)CC/C=C(\C)CC/C=C(\C)CCC=C(C)C)=C(C)C1=O
- NH4(+) (MNXM729302; chebi:28938), H4N, charge 1, SMILES [H][N+]([H])([H])[H]
- H2O (WATER; mnx:WATER), H2O, charge 0, SMILES [H]O[H]
- CO2 (MNXM13; chebi:16526), CO2, charge 0, SMILES O=C=O
- Rhodoquinone-9 (MNXM21579; chebi:140751), C53H81NO3, charge 0, SMILES COC1=C(N)C(=O)C(C)=C(C/C=C(\C)CC/C=C(\C)CC/C=C(\C)CC/C=C(\C)CC/C=C(\C)CC/C=C(\C)CC/C=C(\C)CC/C=C(\C)CCC=C(C)C)C1=O

The same reaction in each source database:
- MetaCyc: ubiquinone-9 + ammonium + H2O => rhodoquinone-9 + CO2
- ModelSEED: H2O + NH3 + Ubiquinone-9 = CO2 + 7 H+ + rhodoquinone-9
- ModelSEED: H2O + Ubiquinone-9 + NH4+ = CO2 + 7 H+ + rhodoquinone-9

Names: RXN-9357.c

Source identifiers: MetaCyc RXN-9357, ModelSEED rxn25517, ModelSEED rxn40490
MetaNetX MNXR122773
